A KEGG ortholog group

This ortholog is N-acyl-aromatic-amino-acid desaturase.
KEGG ortholog K29148
Symbol: tyzC
EC: 1.3.3.19
